Ortholog: polycomb group RING finger protein 3
KEGG ortholog K11488
Symbol: PCGF3

[Pathways]
Polycomb repressive complex (map03083)
Signaling pathways regulating pluripotency of stem cells (map04550)

[Functional classification]
KEGG Orthology (KO) > Brite Hierarchies > Protein families: genetic information processing > Chromosome and associated proteins
Chromosome and associated proteins > Eukaryotic type > Histone modification proteins > Polycomb repressive complex (PRC) and associated proteins > Noncanonical PRC1 (PRC1.3/1.5)

[Genes in model organisms]
Homo sapiens (human): PCGF3
Mus musculus (house mouse): Pcgf3
Drosophila melanogaster (fruit fly): l(3)73Ah
Rattus norvegicus (rat): Pcgf3
Danio rerio (zebrafish): pcgf3

[References]
Vandamme J et al. Interaction proteomics analysis of polycomb proteins defines distinct PRC1 complexes in mammalian cells. Mol Cell Proteomics 10:M110.002642 (2011) doi:10.1074/mcp.M110.002642
